# (2S)-ethylmalonyl-CoA epimerase
KEGG reaction R09979

Equation
(2S)-Ethylmalonyl-CoA <=> (2R)-Ethylmalonyl-CoA

Compounds
(2S)-Ethylmalonyl-CoA (C18026, C26H42N7O19P3S)
(2R)-Ethylmalonyl-CoA (C20238, C26H42N7O19P3S)

Substrate-product pairs
(2S)-Ethylmalonyl-CoA / (2R)-Ethylmalonyl-CoA (RC02739)

Pathways
Glyoxylate and dicarboxylate metabolism (map00630)
Metabolic pathways (map01100)
Microbial metabolism in diverse environments (map01120)
Carbon metabolism (map01200)

Modules
Ethylmalonyl pathway (M00373)

Enzymes
methylmalonyl-CoA epimerase (EC 5.1.99.1)

Orthologs
methylmalonyl-CoA/ethylmalonyl-CoA epimerase (MCEE, epi, K05606): human MCEE

Cross-references
RHEA: 59731
